Organism: Pelobacter propionicus (strain DSM 2379 / NBRC 103807 / OttBd1)

Sub-pathway: chorismate from D-erythrose 4-phosphate and phosphoenolpyruvate
Step 2 of 7: 3-dehydroquinate synthase, gene aroB (Ppro_2027), UniProt A1AQL5, EC 4.2.3.4
  7-phospho-2-dehydro-3-deoxy-D-arabino-heptonate = 3-dehydroquinate + phosphate [RHEA:21968]
  Cofactors: Co(2+), Zn(2+), NAD(+)
  Location: Cytoplasm
  Evidence for the pathway: by sequence model
Step 3 of 7: 3-dehydroquinate dehydratase, gene aroQ (Ppro_2360), UniProt A1ARJ7, EC 4.2.1.10
  3-dehydroquinate = 3-dehydroshikimate + H2O [RHEA:21096]
  Evidence for the pathway: by sequence model
Step 4 of 7: Shikimate dehydrogenase (NADP(+)), gene aroE (Ppro_2359), UniProt A1ARJ6, EC 1.1.1.25
  shikimate + NADP(+) = 3-dehydroshikimate + NADPH + H(+) [RHEA:17737]
  Evidence for the pathway: by sequence model
Step 6 of 7: 3-phosphoshikimate 1-carboxyvinyltransferase, gene aroA (Ppro_1347), UniProt A1ANP7, EC 2.5.1.19
  3-phosphoshikimate + phosphoenolpyruvate => 5-O-(1-carboxyvinyl)-3-phosphoshikimate + phosphate [RHEA:21256]
  Location: Cytoplasm
  Function: Catalyzes the transfer of the enolpyruvyl moiety of phosphoenolpyruvate (PEP) to the 5-hydroxyl of shikimate-3-phosphate (S3P) to produce enolpyruvyl shikimate-3-phosphate and inorganic phosphate.
  Evidence for the pathway: by sequence model
Step 7 of 7: Chorismate synthase, gene aroC (Ppro_2028), UniProt A1AQL6, EC 4.2.3.5
  5-O-(1-carboxyvinyl)-3-phosphoshikimate = chorismate + phosphate [RHEA:21020]
  Cofactors: FMNH2
  Evidence for the pathway: by sequence model

Pathway: chorismate biosynthesis (metabolic intermediate biosynthesis) in Pelobacter propionicus (strain DSM 2379 / NBRC 103807 / OttBd1).
